Ticabesone propionate (USAN)
KEGG drug D06135

Properties
Formula: C25H32F2O5S
Exact mass: 482.1939
Mol weight: 482.58

Efficacy
Anti-inflammatory, Glucocorticoid receptor agonist

Targets
NR3C1 (GR)

Pathways of the targets
Neuroactive ligand-receptor interaction (hsa04080)

Classification
Target-based classification of drugs > Nuclear receptors > Estrogen like receptors > 3-Ketosteroid receptor > NR3C1 (GR)

Cross-references
CAS: 73205-13-7
PubChem: 47207793
LigandBox: D06135
